ERI1 (exoribonuclease 1)
Signalling relations curated in SPIKE. Organism: Homo sapiens.

- Interacts with: SLBP (IP) [PMID 16189514]